4-Carboxy-2-oxo-3-hexenedioate (cpd03178) in ModelSEED biochemistry

formula C7H3O7, charge -3, mass 199.0; SMILES O=C([O-])C/C(=C/C(=O)C(=O)[O-])C(=O)[O-]; InChIKey POTZSFVTPSBXLW-IWQZZHSRSA-K

Synonyms: (2Z)-4-oxobut-2-ene-1,2,4-tricarboxylate; (3Z)-2-keto-4-carboxylato-3-hexenedioate; (3Z)-2-oxo-4-carboxy-3-hexenedioate; (3Z)-4-carboxylato-2-keto-3-hexenedioate; (3Z)-4-carboxylato-2-oxoohex-3-enedioate; 2-oxo-4-carboxy-3-hexenedioate; KCH

KEGG C05364; MetaCyc CPD-186; ChEBI 142690

Formed in:
- 4-Carboxy-4-hydroxy-2-oxoadipate <=> H2O + 4-Carboxy-2-oxo-3-hexenedioate (rxn03272, EC 4.2.1.80)
Consumed in:
- 4-Carboxy-2-oxo-3-hexenedioate <=> 4-Carboxy-2-hydroxyhexa-2,4-dienedioate (rxn03092, EC 5.3.3.10)
- 4-Carboxy-2-oxo-3-hexenedioate <=> 4-Carboxy-2-hydroxy-cis,cis-muconate (rxn39466)
- H2O + 4-Carboxy-2-oxo-3-hexenedioate <=> (2S)-2-hydroxy-4-oxobutane-1,2,4-tricarboxylate (rxn54483)